Caption: Overview of the oxidative stress and immune alterations influence on tripartite synapse in schizophrenia. Chronic oxidative stress may trigger multiple intracellular changes responsible for the increase in neuronal Ca2 + influx and therefore accumulation of ROS and RNS, disrupting synaptic transmission. The action of immune response on glial cells can cause an impairment of glutamate reuptake, inducing a further enhancing of neuronal Ca2 + influx, while in neurons can directly alter the membrane delivery of the AMPAR and NMDAR. KYNA and QUIN, the neuroactive metabolites of TRP/KYNA pathway, act as NMDAR antagonists and agonists, respectively. Following the glutamatergic hypothesis of schizophrenia, has been suggested the imbalance in KYNA pathway, promoting the production of KINA over QUIN resulting in microglial activation and KINA-mediated neurotoxicity. Moreover, GABAergic inhibitory interneurons dysfunction may induce a glutamate storm from excitatory glutamatergic cortical pyramidal neurons and a subcortical dopamine storm. GABA (γ-aminobutyric acid); TRP (tryptophan); IDO (indoleamine 2,3-dioxygenase); KIN (kynurenine); KINA (kynurenic acid); QUIN (quinolinic acid); ROS (reactive oxidative species); RNS (nitrosative species). Created with BioRender.com
Paper: Linking Inflammation, Aberrant Glutamate-Dopamine Interaction, and Post-synaptic Changes: Translational Relevance for Schizophrenia and Antipsychotic Treatment: a Systematic Review. Andrea de Bartolomeis, et al. Mol Neurobiol. 2022;59(10):6460-6501. PMC9463235, F3
Pathway figure: Linking Inflammation, Aberrant Glutamate-Dopamine Interaction, and Post-synaptic Changes: Translational Relevance for Schizophrenia and Antipsychotic Treatment: a Systematic Review
